Relations of Homo sapiens CHPF2 in Comparative Toxicogenomics Database, through Pathway Commons
Pathway Commons computed the links between genes from records about chemicals. Many just mean that two genes share a chemical or a treatment in the cited papers.

CHPF2 has its expression controlled by TGFB1 [PMID 30165855].
CHPF2 is affected by 17beta-estradiol [PMID 30165855]; 2-methylcholine [PMID 21179406]; FR900359 [PMID 37730182]; acrylamide [PMID 28959563, 32763439]; aristolochic acid A [PMID 33212167]; atrazine [PMID 22378314]; benzo[a]pyrene [PMID 27901495]; cadmium atom [PMID 24376830, 37532579]; cobalt dichloride [PMID 19320972, 24386269]; cyclosporin A [PMID 25562108]; doxorubicin [PMID 29803840]; ozone [PMID 35430440]; temozolomide [PMID 31758290]; valproic acid [PMID 23179753, 29154799].